1-acyl-2-(5Z,8Z,11Z,14Z)-eicosatetraenoyl-sn-glycero-3-phosphoethanolamine (cpd40539) in ModelSEED biochemistry

formula C26H43NO8PR, charge 0; SMILES *C(=O)OC[C@H](COP(=O)([O-])OCC[NH3+])OC(=O)CCC/C=C\C/C=C\C/C=C\C/C=C\CCCCC

Synonyms: 1-acyl-2-(5Z,8Z,11Z,14Z)-eicosatetraenoyl-3-sn-phosphatidylethanolamine zwitterion; 1-acyl-2-(5Z,8Z,11Z,14Z)-eicosatetraenoyl-sn-glycero-3-phosphoethanolamine zwitterion; 1-acyl-2-(5Z,8Z,11Z,14Z)-icosatetraenoyl-3-sn-phosphatidylethanolamine zwitterion; 1-acyl-2-(5Z,8Z,11Z,14Z)-icosatetraenoyl-sn-glycero-3-phosphoethanolamine zwitterion

ChEBI 75067

Formed in:
- Arachidonyl-CoA + a 1-acyl-sn-glycero-3-phosphoethanolamine <=> CoA + 1-acyl-2-(5Z,8Z,11Z,14Z)-eicosatetraenoyl-sn-glycero-3-phosphoethanolamine (rxn50679)
Consumed in:
- H2O + 1-acyl-2-(5Z,8Z,11Z,14Z)-eicosatetraenoyl-sn-glycero-3-phosphoethanolamine <=> H+ + Arachidonate + a 1-acyl-sn-glycero-3-phosphoethanolamine (rxn51221)